Pathway: glycine biosynthesis
Organism: Aliivibrio fischeri (strain ATCC 700601 / ES114) (Vibrio fischeri)

Class: Amino-acid biosynthesis

Sub-pathway: glycine from L-serine
Step 1 of 1: Serine hydroxymethyltransferase, gene glyA (VF_0695), UniProt Q5E706, EC 2.1.2.1
  (6R)-5,10-methylene-5,6,7,8-tetrahydrofolate + glycine + H2O = (6S)-5,6,7,8-tetrahydrofolate + L-serine [RHEA:15481]
  Cofactors: pyridoxal 5'-phosphate
  Location: Cytoplasm
  Function: Catalyzes the reversible interconversion of serine and glycine with tetrahydrofolate (THF) serving as the one-carbon carrier. This reaction serves as the major source of one-carbon groups required for the biosynthesis of purines, thymidylate, methionine, and other important biomolecules. Also exhibits THF-independent aldolase activity toward beta-hydroxyamino acids, producing glycine and aldehydes, via a retro-aldol mechanism.
  Evidence for the pathway: by sequence model
